Network: 4-ABP to DNA adducts
KEGG network element N01369, Homo sapiens
Type: Env factor

Definition:
4-ABP -- CYP1A2 >> NAT1 -> N-OAc-ABP == DNA

Steps:
(1) 4-ABP (4-Aminobiphenyl) is converted or moved to N-OAc-ABP (N-Acetoxy-4-aminobiphenyl) by CYP1A2, then NAT1.
(2) N-OAc-ABP forms a complex with DNA.

Perturbants:
  C10998 (4-ABP)  4-Aminobiphenyl

Metabolites:
  N-Acetoxy-4-aminobiphenyl (C03621)
  DNA (C00039)

Genes:
  CYP1A2; cytochrome P450 family 1 subfamily A member 2 (GeneID 1544)
  NAT1; N-acetyltransferase 1 (GeneID 9)

Network maps:
  DNA adduct formation (cancer) (nt06250)

Pathways:
  Chemical carcinogenesis - DNA adducts (hsa05204)

Diseases:
  Bladder cancer (H00022)

References:
  Kawanishi S et al. The role of metals in site-specific DNA damage with reference to carcinogenesis. Free Radic Biol Med 32:822-32 (2002) doi:10.1016/S0891-5849(02)00779-7
  Talaska G et al. Smoking related carcinogen-DNA adducts in biopsy samples of human urinary bladder: identification of N-(deoxyguanosin-8-yl)-4-aminobiphenyl as a major adduct. Proc Natl Acad Sci U S A 88:5350-4 (1991) PMID:2052611
  Frederickson SM et al. Acetyl transferase-mediated metabolic activation of N-hydroxy-4-aminobiphenyl by human uroepithelial cells. Carcinogenesis 13:955-61 (1992) PMID:1600616
  Besaratinia A and Tommasi S. Genotoxicity of tobacco smoke-derived aromatic amines and bladder cancer: current state of knowledge and future research directions. FASEB J 27:2090-100 (2013) doi:10.1096/fj.12-227074
